MNXR203792: reaction in the MetaNetX namespace

Reaction: AH2 (MNXM1105763) + 3-iodothyronamine (MNXM6817) = iodide (MNXM1371248) + A (MNXM35) + thyronamine (MNXM9157)
Not balanced or not checked.

The same reaction in each source database:
- Rhea 83819: thyronamine + iodide + A + H(+) = 3-iodothyronamine + AH2
